EVPL: pathway-derived functional interactions
Reactome functional interaction network. Organism: Homo sapiens.

- EVPL is acted on by [catalysis, same complex, shared input] TGM1.
- EVPL is acted on by [catalysis] CASP14, TGM5.
- EVPL is functionally linked, without direction, to [same complex, shared input] CDSN, CSTA, IVL, LCE1A, LCE3D, LORICRIN, PI3, PPL, RPTN, SPRR1A, SPRR1B, SPRR2A, SPRR2B, SPRR2D, SPRR2E, SPRR2F, SPRR2G, SPRR3, TCHH.